Relations of Homo sapiens NBEAL1 in Comparative Toxicogenomics Database, through Pathway Commons
This database curates links between chemicals and genes. Its gene-to-gene pairs are inferred by rule, often only because both genes are linked to the same chemical, so the cited papers may not show a direct effect.

NBEAL1 has its state changed by AQP7 [PMID 11972053, 32406909]; AQP9 [PMID 11972053, 19341753, 32406909]; AS3MT [PMID 28537708, 32406909]; CTSL [PMID 23968587, 32406909]; GSTO1 [PMID 16930657, 32406909]; PNP [PMID 12928150, 19248796, 32406909]; SLCO1B1 [PMID 16479312, 32406909].
NBEAL1 is affected by (-)-epigallocatechin 3-gallate [PMID 22079256]; Delta(9)-tetrahydrocannabinol [PMID 32103029]; Enterolactone [PMID 19167446]; FR900359 [PMID 37730182]; Resveratrol [PMID 23557933]; aflatoxin B1 [PMID 22100608]; arsenite(3-) [PMID 32406909]; caffeine [PMID 35688186]; cisplatin [PMID 27392435]; coumestrol [PMID 19167446]; cyclosporin A [PMID 25562108]; doxorubicin [PMID 29803840]; hydralazine [PMID 17183730]; hydrogen peroxide [PMID 18951874]; methyl methanesulfonate [PMID 23649840]; potassium chromate [PMID 22079256]; theophylline [PMID 18951874]; valproic acid [PMID 17183730, 17963808, 25979313, 28001369].
NBEAL1 is in a complex with G3BP1.